# Adam22
Organism: Mus musculus
Protein name: Disintegrin and metalloproteinase domain-containing protein 22

Ligands in cell-cell communication lists:
1. Lgi1 (Leucine-rich glioma-inactivated protein 1): listed by ConnectomeDB2025, LIANA mouse consensus; PMID 18974846
2. Lgi2 (Leucine-rich repeat LGI family member 2): listed by ConnectomeDB2025, LIANA mouse consensus; inferred from the human pair; PMID 21829378
3. Lgi3 (Leucine-rich repeat LGI family member 3): listed by ConnectomeDB2025, LIANA mouse consensus; PMID 20220021
4. Lgi4 (Leucine-rich repeat LGI family member 4): listed by ConnectomeDB2025, LIANA mouse consensus; PMID 18974846, 20220021